Regulon: MntR regulon
Species: Rhizobium sp. NGR234
Database: RegPrecise 3
Biological process: Manganese homeostasis
Effector: Manganese ion, (Mn2+)
Regulator family: DtxR
Regulator locus tag: NGR_b14390
Regulog: MntR - Rhizobiales
Regulator type: Transcription factor
Regulation mode: repressor
Size: 3 genes in 2 operons
Method: comparative genomics reconstruction; positions are relative to the first gene's start codon

Regulated operons:
Operon mntR
  Sites: AATATAGCAAGTGCTATAAT at -141 (score 6.2); AAAATAGCCTTAGCTATATT at -61 (score 5.8)
  mntR (NGR_b14390): Manganese homeostasis transcriptional regulator MntR, DtxR family
Operon COG2132-COG0428
  Sites: AATATAGCTAAGGCTATTTT at -153 (score 5.8); ATTATAGCACTTGCTATATT at -73 (score 6.2)
  COG2132 (NGR_b14380): Putative metal oxidase
  COG0428 (NGR_b14370): Putative metal cation transporter
